Protein complexes predicted from mass spectrometry experiments, hu.MAP 3.0, confidence level 1 of 6 (1 is the highest)
Organism: Homo sapiens
Each line gives the genes, then the name.

ADAM23, IGFL3 -> Complex 01120.1
AZIN1, OAZ1 -> Complex 01121.1
ZNF235, ZNF112 -> Complex 01122.1
AVPR1B, PPP4R4 -> Complex 01123.1
RBP1, ARID5B, GON4L, MIER3, H2BC26 -> Complex 01124.1
MYCL, CTU2 -> Complex 01125.1
ZNF99, ZNF250, ZNF37A, ZNF84, ZNF85, ZNF33A, ZNF33B, TRIM28, ZNF124, ZNF674, ZNF585B, ZNF766, KRABD4, ZNF343, ZNF600, KRABD5, ZNF573, ZNF595, ZNF34, ZNF713, ZNF615, ZNF527, ZNF417, ZNF799, ZNF649, ZNF670, ZNF226, ZNF624 -> Complex 01126.1
SUV39H1, MAGEC1 -> Complex 01127.1
GUK1, TRMT5, FAHD1 -> Complex 01128.1
LRRC23, AK9 -> Complex 01129.1
BIRC5, CCDC102B, CCDC102A -> Complex 01130.1
PPIL3, PLCL2 -> Complex 01131.1
STK11, STRADA, STRADB, CAB39L, CAB39 -> Complex 01132.1
TOMM40L, TMEM125, TOMM6, TOMM7 -> Complex 01133.1
IFNAR2, RBBP8 -> Complex 01134.1
SNX20, JMJD4 -> Complex 01135.1
ROPN1B, ROPN1 -> Complex 01136.1
ZNF316, ZNF324, ZNF92, RBAK -> Complex 01137.1
CR1, CR1L -> Complex 01138.1
ZNF260, NELL1 -> Complex 01139.1
INPPL1, RTL10 -> Complex 01140.1
TATDN2, SPACA1, KIAA1586, DDIT4 -> Complex 01141.1
CCDC102B, CCDC102A -> Complex 01142.1
ALDOA, ALDOB, ALDOC -> Complex 01143.1
GNG2, TTBK2 -> Complex 01144.1
ARHGAP10, OPHN1, ANKS1B, MICAL1, ARHGAP26 -> Complex 01145.1
PVR, Q1AE95 -> Complex 01146.1
APOB, ZDHHC11 -> Complex 01147.1
WWP2, RC3H1, USP6NL -> Complex 01148.1
RBP1, H2BC26, H2BC13, CFDP1 -> Complex 01149.1
CPLX3, COL20A1 -> Complex 01150.1
AVIL, VIL1 -> Complex 01151.1
IFITM1, TMEM128 -> Complex 01152.1
RAB38, RAB32 -> Complex 01153.1
RPSA2, KRR1 -> Complex 01154.1
MOGAT2, RNF5 -> Complex 01155.1
ZNF888, ZNF691, NARF -> Complex 01156.1
CCDC57, CEP135 -> Complex 01157.1
SCNN1A, PLA2G15, GGH -> Complex 01158.1
ALOX15B, KBTBD2 -> Complex 01159.1
